Text mining of the figure suggests these Homo sapiens genes: RHOA, VASP, ILK, PTEN, FYN, CRK, SHE, BAD

Caption: Focal adhesion pathway analysis based on the KEGG database. Ras-related C3 botulinum toxin substrate 1(RAC1), Ras-related protein Rap-1A, Chondroadherin, Myl9 protein, Protein Mylk and Collagen I increased in ARHD group, Talin increased in control group.
Paper: Proteomic analysis of mitral valve in Lewis rat with acute rheumatic heart disease. Wenting Li, et al. Int J Clin Exp Pathol. 2015;8(11):14151-14160. PMC4713514, F5
Pathway figure: Focal adhesion pathway analysis based on the KEGG database
